Inhibitory effect of glycyrrhizin on ferroptosis during acute liver failure functions by promoting the Nrf2/HO-1/HMGB1 signaling pathway
Mechanism of glycyrrhizin on ferroptosis during acute liver failure by inhibiting oxidative stress. Yao Wang, et al. Mol Med Rep. 2019 Nov;20(5):4081-4090. PMC6797988, F6

Inhibitory effect of glycyrrhizin on ferroptosis during acute liver failure functions by promoting the Nrf2/HO-1/HMGB1 signaling pathway. TF, transferrin; TRF, transferrin receptor; GSH, glutathione; GPX4, glutathione peroxidase 4; Nrf2, nuclear factor erythroid 2-related factor 2; HO-1, heme oxygenase-1; HMGB1, high mobility group protein B1; ROS, reactive oxygen species.

Text mining of the figure suggests these Homo sapiens genes: TF, HMGB1, GPX4
